# octanoyl-[acp]:lipoyl-carrier-protein-E2 N-octanoyltransferase
KEGG reaction R12427

[Equation]
Octanoyl-[acp] + Lipoyl-carrier protein E2 <=> [Lipoyl-carrier protein E2]-N6-octanoyl-L-lysine + Acyl-carrier protein

[Compounds]
Acyl-carrier protein (C00229, HSR)
Octanoyl-[acp] (C05752, C8H15OSR)
Lipoyl-carrier protein E2 (C22158, NH2R)
[Lipoyl-carrier protein E2]-N6-octanoyl-L-lysine (C22160, C8H16NOR)

[Substrate-product pairs]
Acyl-carrier protein / Octanoyl-[acp] (RC00039)

[Pathways]
Lipoic acid metabolism (map00785)
Metabolic pathways (map01100)
Biosynthesis of cofactors (map01240)

[Modules]
Lipoic acid biosynthesis, plants and bacteria, octanoyl-ACP => dihydrolipoyl-E2/H (M00881)

[Enzymes]
lipoyl(octanoyl) transferase (EC 2.3.1.181)

[Orthologs]
lipoyl(octanoyl) transferase (lipB, K03801): human LIPT2; Arabidopsis AT1G47578, AT4G31050; E. coli lipB
lipoyltransferase 1 (LIPT1, K10105): human LIPT1
lipoyl-AMP:Nepsilon-lysine lipoyltransferase / lipoyl(octanoyl) transferase (lipL2, lplA2, K23763)
